Ligand: [N-Me,des-Sar]Gal-B2
Type: peptide

Targets:
GAL1 receptor [GALR1] (agonist; pKi 6.4; human; PMID 20121116)
GAL2 receptor [GALR2] (agonist; pKi 7.7; human; PMID 20121116)